MNXR158177: 3R 3 Hydroxyhexanoyl acyl carrier proteinNADP oxidoreductase

Reaction: 3 Hydroxyhexanoyl acp + NADP(+) = 3 Oxohexanoyl acyl carrier protein + NADPH
Not balanced or not checked.
Compounds:
- 3 Hydroxyhexanoyl acp (MNXM1091790; biggM:3hhacp)
- NADP(+) (MNXM5; chebi:58349), C21H25N7O17P3, charge -3, SMILES NC(=O)C1=CC=C[N+]([C@@H]2O[C@H](COP(=O)([O-])OP(=O)([O-])OC[C@H]3O[C@@H](N4C=NC5=C4N=CN=C5N)[C@H](OP(=O)([O-])[O-])[C@@H]3O)[C@@H](O)[C@H]2O)=C1
- 3 Oxohexanoyl acyl carrier protein (MNXM1091926; biggM:3oxhacp)
- NADPH (MNXM738702; chebi:57783), C21H26N7O17P3, charge -4, SMILES NC(=O)C1=CN([C@@H]2O[C@H](COP(=O)([O-])OP(=O)([O-])OC[C@H]3O[C@@H](N4C=NC5=C4N=CN=C5N)[C@H](OP(=O)([O-])[O-])[C@@H]3O)[C@@H](O)[C@H]2O)C=CC1

The same reaction in each source database:
- BiGG HHYR2 (3R 3 Hydroxyhexanoyl acyl carrier proteinNADP oxidoreductase): Nicotinamide adenine dinucleotide phosphate + 3 Hydroxyhexanoyl acp = H+ + Nicotinamide adenine dinucleotide phosphate - reduced + 3 Oxohexanoyl acyl carrier protein
